Organism: Homo sapiens
Source: DIANA-TarBase

Experimentally supported targets (28):
ACKR3 ACVR2A ADAR BAZ2A C6orf89 CALCOCO2 CALM3 CSE1L DDX3X DENND4C DNM2 EVI5L FEM1B IDH1 LCOR LUM MAP3K13 PIAS1 POU2F1 RNF4 SCIMP SEC24A SLC2A3 STT3A TAB2
TNFSF14 ZFP91 ZNF664

microRNA: hsa-miR-5187-5p
